MNXR203534: altemicidin L-isoleucyltransferase

Reaction: tRNA(Ile) + SB-203207 = altemicidin + L-Isoleucyl-tRNA(Ile)
Not balanced or not checked.
Compounds:
- tRNA(Ile) (MNXM1091276; rheaG:9666)
- SB-203207 (MNXM1411967; chebi:232091), C19H29N5O8S, charge -2, SMILES CC[C@H](C)[C@H](N)C(=O)[N-]S(=O)(=O)CC(=O)N[C@]1(C(=O)[O-])[C@@H]2CN(C)C=C(C(N)=O)[C@@H]2C[C@@H]1O
- altemicidin (MNXM1411966; chebi:232089), C13H19N4O7S, charge -1, SMILES CN1C=C(C(N)=O)[C@@H]2C[C@H](O)[C@@](NC(=O)CS(N)(=O)=O)(C(=O)[O-])[C@@H]2C1
- L-Isoleucyl-tRNA(Ile) (MNXM741224; biggM:iletrna), C16H24N6O4*, charge 1, SMILES [*]CC1OC(N2C=NC3=C2N=CN=C3N)C(OC(=O)C([NH3+])C(C)CC)C1O
EC numbers: 2.3.2.39 (altemicidin L-isoleucyltransferase)

The same reaction in each source database:
- Rhea 82255: altemicidin + L-isoleucyl-tRNA(Ile) = SB-203207 + tRNA(Ile) + 2 H(+)
